Glutathione synthetase (GSS, UniProt P48637)

Organism: Homo sapiens
Cofactors: Magnesium
EC: 6.3.2.3
Copies in the complex: 2

Reactions catalysed:
Adenosine triphosphate + γ-Glutamylcysteine + Glycine => Adenosine diphosphate + Phosphoric acid + Glutathione
γ-Glutamylcysteine + Adenosine triphosphate + Glycine => Glutathione + Adenosine diphosphate + Phosphate